Reaction: GDP + D-Man-alpha-(1->3)-D-Glc-beta-(1->4)-D-Glc-alpha-1-diphospho-ditrans,octacis-undecaprenol + H(+) = GDP-alpha-D-mannose + D-Glc-beta-(1->4)-Glc-alpha-1-diphospho-ditrans,octacis-undecaprenol
Mass and charge balanced.
Compounds:
- GDP (MNXM1103285; chebi:58189), C10H12N5O11P2, charge -3, SMILES NC1=NC2=C(N=CN2[C@@H]2O[C@H](COP(=O)([O-])OP(=O)([O-])[O-])[C@@H](O)[C@H]2O)C(=O)N1
- D-Man-alpha-(1->3)-D-Glc-beta-(1->4)-D-Glc-alpha-1-diphospho-ditrans,octacis-undecaprenol (MNXM1371508; keggC:C19855), C73H122O22P2, charge 0, SMILES CC(C)=CCC/C(C)=C/CC/C(C)=C/CC/C(C)=C\CC/C(C)=C\CC/C(C)=C\CC/C(C)=C\CC/C(C)=C\CC/C(C)=C\CC/C(C)=C\CC/C(C)=C\COP(=O)(O)OP(=O)(O)O[C@H]1O[C@H](CO)[C@@H](O[C@@H]2O[C@H](CO)[C@@H](O)[C@H](O[C@H]3O[C@H](CO)[C@@H](O)[C@H](O)[C@@H]3O)[C@H]2O)[C@H](O)[C@H]1O
- H(+) (MNXM1; mnx:PROTON), H, charge 1, SMILES [H+]
- GDP-alpha-D-mannose (MNXM1104188; chebi:57527), C16H23N5O16P2, charge -2, SMILES NC1=NC2=C(N=CN2[C@@H]2O[C@H](COP(=O)([O-])OP(=O)([O-])O[C@H]3O[C@H](CO)[C@@H](O)[C@H](O)[C@@H]3O)[C@@H](O)[C@H]2O)C(=O)N1
- D-Glc-beta-(1->4)-Glc-alpha-1-diphospho-ditrans,octacis-undecaprenol (MNXM1370287; keggC:C19856), C67H112O17P2, charge 0, SMILES CC(C)=CCC/C(C)=C/CC/C(C)=C/CC/C(C)=C\CC/C(C)=C\CC/C(C)=C\CC/C(C)=C\CC/C(C)=C\CC/C(C)=C\CC/C(C)=C\CC/C(C)=C\COP(=O)(O)OP(=O)(O)O[C@H]1O[C@H](CO)[C@@H](O[C@@H]2O[C@H](CO)[C@@H](O)[C@H](O)[C@H]2O)[C@H](O)[C@H]1O

The same reaction in each source database:
- KEGG: GDP-mannose + D-Glc-beta-(1->4)-Glc-alpha-1-diphospho-ditrans,octacis-undecaprenol <=> GDP + D-Man-alpha-(1->3)-D-Glc-beta-(1->4)-D-Glc-alpha-1-diphospho-ditrans,octacis-undecaprenol

Names: GDP-mannose:D-Glc-beta-(1->4)-Glc-alpha-1-diphospho-ditrans,octacis-undecaprenol 3-alpha-mannosyltransferase; GDP-mannose:cellobiosyl-diphosphopolyprenol alpha-mannosyltransferase
EC numbers: 2.4.1.252 (GDP-mannose:cellobiosyl-diphosphopolyprenol alpha-mannosyltransferase)
Source identifiers: KEGG R09733
MetaNetX MNXR196272
